A biochemical reaction

Equation
C26-CoA + Phytosphingosine <=> CoA + Phytoceramide

Compounds
  CoA (C00010, C21H36N7O16P3S)
  Phytosphingosine (C12144, C18H39NO3)
  Phytoceramide (C12145, C19H38NO4R)
  C26-CoA (C12146, C22H35N7O17P3SR)

Substrate-product pairs
  CoA / C26-CoA (RC00004)
  Phytosphingosine / Phytoceramide (RC00064)

Pathways
  Sphingolipid metabolism (map00600)
  Metabolic pathways (map01100)

The reaction described above: acyl-CoA: phytosphingosine N-acyltransferase
KEGG reaction R06527

Enzymes
  very-long-chain ceramide synthase (EC 2.3.1.297)

Orthologs
  very-long-chain ceramide synthase (LAG1, LAC1, K04709): budding yeast LAG1, LAC1

Comment
  LAC1, LAG1
